# CcpA regulon

Organism: Lactobacillus plantarum WCFS1
Source: RegPrecise 3
Regulator type: Transcription factor
Size: 126 genes in 56 operons
Method: comparative genomics reconstruction; positions are relative to the first gene's start codon

Regulated operons:
Operon fruR-fruB-fruA
  Site: TTGAAAGTGCTTACAG at -6 (score 4.3)
  fruR (lp_2095): Fructose utilization transcriptional regulator FruR, DeoR family
  fruB (lp_2096): 1-phosphofructokinase (EC 2.7.1.56)
  fruA (lp_2097): Fructose-specific PTS system, IIABC component (EC 2.7.1.69)
Operon coaA-guaA
  Site: TTGATAAGGGTTTCAT at -61 (score 4.2)
  coaA (lp_0913): Pantothenate kinase (EC 2.7.1.33)
  guaA (lp_0914): GMP synthase (EC 6.3.5.2)
Operon spxB
  Site: ATGTAAGCGTTTGCTG at -77 (score 4.3)
  spxB (lp_3589): Pyruvate oxidase (EC 1.2.3.3)
Operon rbsP-LAF_1741-rbsK
  Site: AAGAAAGCGCTAACAT at -30 (score 4.8)
  rbsP (lp_0498): Predicted ribose permease
  LAF_1741 (lp_0499): Hypothetical protein
  rbsK (lp_0500): Ribokinase (EC 2.7.1.15)
Operon manL-manM-manN-manO
  Site: TGGTAAGCATTATCAT at 1 (score 4)
  manL (lp_0575): Mannose-specific PTS system, IIAB component (EC 2.7.1.69)
  manM (lp_0576): Mannose-specific PTS system, IIC component (EC 2.7.1.69)
  manN (lp_0577): Mannose-specific PTS system, IID component (EC 2.7.1.69)
  manO (lp_0583): Predicted regulator of the mannose operon, ManO
Operon fucR
  Sites: TTGTAAGCGCATACAT at -279 (score 4.9); TAGTAATCGGTAAAAA at -189 (score 3.9)
  fucR (lp_3598): L-fucose utilization transcriptional regulator FucR, DeoR family
Operon nplT-melB2-malR3
  Site: ATGTAAGGGGTTACAT at -73 (score 4.5)
  nplT (lp_3627): Neopullulanase (EC 3.2.1.135)
  melB2 (lp_3626): Sugar transport protein
  malR3 (lp_3625): Predicted maltose/maltodextrin utilization transcriptional regulator MalR3, LacI family
Operon malX-malC-malD-malA
  Site: CTGTTAACGTTAACAT at -101 (score 4)
  malX (lp_0175): Maltose/maltodextrin ABC transporter, substrate-binding protein
  malC (lp_0176): Maltose/maltodextrin ABC transporter, permease protein 1
  malD (lp_0177): Maltose/maltodextrin ABC transporter, permease protein 2
  malA (lp_0178): Maltodextrose utilization protein MalA
Operon malT2-agl3
  Sites: GTGTAAACGTTTACTT at -104 (score 4.6); TTGTAAACGTTTACGT at -72 (score 4.7)
  malT2 (lp_3533): Predicted maltose/maltodextrin permease
  agl3 (lp_3534): Alpha-glucosidase (EC 3.2.1.20)
Operon rbsK-rbsD-rbsU
  Site: ATTAAAACGTTTTCAT at -72 (score 4.9)
  rbsK (lp_3660): Ribokinase (EC 2.7.1.15)
  rbsD (lp_3659): Ribose ABC transport system, high affinity permease RbsD (TC 3.A.1.2.1)
  rbsU (lp_3658): Ribose uptake protein RbsU (TC 2.A.7.5)
Operon glpK-glpD-glpF
  Site: ATGATAGCGTTTTCAT at -46 (score 5)
  glpK (lp_0370): Glycerol kinase (EC 2.7.1.30)
  glpD (lp_0371): Alpha-glycerophosphate oxidase (EC 1.1.3.21)
  glpF (lp_0372): Glycerol uptake facilitator protein
Operon gmuC-bglA
  Site: TTGTAAGCGCTTTTAA at -78 (score 5.1)
  gmuC (lp_0439): PTS system, Oligo-beta-mannoside permease IIC component
  bglA (lp_0440): 6-phospho-beta-glucosidase (EC 3.2.1.86)
Operon nplT
  Site: ATGTAATCGTTTACAT at -32 (score 4.9)
  nplT (lp_2757): Neopullulanase (EC 3.2.1.135)
Operon pgi
  Site: GAGGAAGCGCTTTTCA at -77 (score 3.8)
  pgi (lp_2502): Glucose-6-phosphate isomerase (EC 5.3.1.9)
Operon glpF2
  Sites: TAGAAACCGCTTATTT at -104 (score 4.3); AATAAAGCGTTTACAT at -82 (score 4.6)
  glpF2 (lp_3436): Glycerol uptake facilitator protein
Operon spxB
  Site: ACGAAAACGTATACAA at -41 (score 4.1)
  spxB (lp_2629): Pyruvate oxidase (EC 1.2.3.3)
Operon ndk
  Site: ATGATACCGCTTTCAA at -37 (score 4.8)
  ndk (lp_0242): Nucleoside diphosphate kinase (EC 2.7.4.6)
Operon mtlA-mtlR-mtlF-mtlD
  Site: TTGAAACCGCTTACCA at -63 (score 4.8)
  mtlA (lp_0230): Mannitol-specific PTS system, IIBC component (EC 2.7.1.69)
  mtlR (lp_0231): Mannitol operon antiterminator, BglG family
  mtlF (lp_0232): Mannitol-specific PTS system, mannitol-specific IIA component (EC 2.7.1.69)
  mtlD (lp_0233): Mannitol-1-phosphate 5-dehydrogenase (EC 1.1.1.17)
Operon sufC-sufD-sufS-sufA-sufB
  Sites: ATGAAAGGGCTTTTAT at -186 (score 4.5); ATGAAAACGGTTATAC at -138 (score 4.3)
  sufC (lp_1468): Iron-sulfur cluster assembly ATPase protein
  sufD (lp_1469): Iron-sulfur cluster assembly protein
  sufS (lp_1470): Cysteine desulfurase (EC 2.8.1.7), SufS subfamily
  sufA (lp_1471): Fe-S cluster formation protein, NifU-like
  sufB (lp_1472): Fe-S cluster assembly ABC-type transport system, permease component
Operon licT
  Site: TTGACACCGCTTACAA at -160 (score 4.7)
  licT (lp_3529): Beta-glucoside bgl operon transcriptional antiterminator, BglG family
Operon rhaY-rhaB-rhaU-rhaA-rhaD
  Site: ATGAAACCGCTTACCA at -33 (score 4.7)
  rhaY (lp_3596): Predicted L-rhamnose permease RhaY
  rhaB (lp_3595): Rhamnulokinase (EC 2.7.1.5)
  rhaU (lp_3594): L-rhamnose 1-epimerase (EC 5.1.3.-)
  rhaA (lp_3593): L-rhamnose isomerase (EC 5.3.1.14)
  rhaD (lp_3592): Rhamnulose-1-phosphate aldolase (EC 4.1.2.19)
Operon treP
  Site: AAGAAAGCGCTTTTAT at -118 (score 4.8)
  treP (lp_3240): Trehalose-specific PTS system, EIIABC component (EC 2.7.1.69)
Operon treR-treA-treP
  Site: ATGAAAACGATAACAA at -29 (score 4.7)
  treR (lp_0262): Trehalose utilization transcriptional regulator TreR, GntR family
  treA (lp_0263): Trehalose-6-phosphate hydrolase (EC 3.2.1.93)
  treP (lp_0264): Trehalose-specific PTS system, EIIABC component (EC 2.7.1.69)
Operon pck
  Site: AAGAAAACGCTTTCTT at -68 (score 4.8)
  pck (lp_3418): Phosphoenolpyruvate carboxykinase (EC 4.1.1.49)
Operon licT-bglP-bglH
  Site: GAGAAAACGCTATCAT at -147 (score 4.5)
  licT (lp_0904): Beta-glucoside bgl operon transcriptional antiterminator, BglG family
  bglP (lp_0905): Beta-glucoside-specific PTS system, IIBCA component (EC 2.7.1.69)
  bglH (lp_0906): 6-phospho-beta-glucosidase (EC 3.2.1.86)
Operon lhv_0924
  Site: ATGTAGCCGGTTACAT at -193 (score 4.2)
  lhv_0924 (lp_0152): Predicted transcriptional regulator, GntR family
Operon glclP-bglA2-glcT
  Site: ATGTAAAGGCTTACAT at -137 (score 4.6)
  glclP (lp_3133): Beta-glucosides PTS, EIIBCA (EC 2.7.1.69)
  bglA2 (lp_3132): Beta-glucosidase (EC 3.2.1.21); 6-phospho-beta-glucosidase (EC 3.2.1.86)
  glcT (lp_3131): Beta-glucoside bgl operon antiterminator, BglG family
Operon glclP
  Site: TTGTAACGGCTTTCAC at -246 (score 4.1)
  glclP (lp_3229): Beta-glucosides PTS, EIIBCA (EC 2.7.1.69)
Operon dhaT
  Site: ATGATAGCGATTACAA at -36 (score 4.7)
  dhaT (lp_3051): 1,3-propanediol dehydrogenase (EC 1.1.1.202)
Operon adhX
  Sites: TTGTAAGCGCTTGAAT at -85 (score 4.6); TTGTAAGCGGTTTACA at -41 (score 4.5)
  adhX (lp_3054): Zn conatining alcohol dehydrogenase
Operon ccpA
  Sites: ATGAAAGCGATTTCAA at -121 (score 5.2); ATGAAAACGGATGAAA at -51 (score 4)
  ccpA (lp_2256): Carbon catabolism global transcriptional regulator CcpA, LacI family
Operon pts20B-pts20A-bglA-bglA
  Site: ATGAAAGCGGTTTATT at -68 (score 4.7)
  pts20B (lp_2781): PTS system, cellobiose-specific IIB component (EC 2.7.1.69)
  pts20A (lp_2780): PTS system, cellobiose-specific IIA component (EC 2.7.1.69)
  bglA (lp_2778): 6-phospho-beta-glucosidase (EC 3.2.1.86)
  bglA (lp_2777): 6-phospho-beta-glucosidase (EC 3.2.1.86)
Operon gabD
  Site: GATTAACCGTTTACAA at -45 (score 4)
  gabD (lp_3092): Succinate-semialdehyde dehydrogenase [NAD] (EC 1.2.1.24); Succinate-semialdehyde dehydrogenase [NADP+] (EC 1.2.1.16)
Operon pepQ
  Site: TTGAAATCGCTTTCAT at -158 (score 5.2)
  pepQ (lp_2258): Xaa-Pro dipeptidase (EC 3.4.13.9)
Operon malT-mapA-galM
  Site: TTGAAAGCGGTTTTAT at -65 (score 5)
  malT (lp_1729): Predicted maltose/maltodextrin permease
  mapA (lp_1730): Maltose phosphorylase (EC 2.4.1.8) / Trehalose phosphorylase (EC 2.4.1.64)
  galM (lp_1731): Aldose 1-epimerase
Operon ptsH-ptsI
  Site: ATGAAAGGGCTTGTAT at -135 (score 4)
  ptsH (lp_1273): Phosphotransferase system, HPr-related protein
  ptsI (lp_1274): Phosphoenolpyruvate-protein kinase, PTS system component (EC 2.7.3.9)
Operon scrB-scrR-agl4
  Sites: ATGCAAGCGCTTTACA at -213 (score 4.3); GTGTAAGCGGTTTTAT at -59 (score 4.6)
  scrB (lp_0187): Sucrose-6-phosphate hydrolase (EC 3.2.1.26)
  scrR (lp_0188): Sucrose operon repressor ScrR, LacI family
  agl4 (lp_0189): Oligo-1,6-glucosidase (EC 3.2.1.10)
Operon yghZ
  Site: ATGAAAGCGGTAACTT at -49 (score 4.6)
  yghZ (lp_3489): Predicted oxidoreductase, aryl-alcohol dehydrogenase related
Operon LVIS_0439
  Site: AAGAAAGCGTTTACAA at -190 (score 5.1)
  LVIS_0439 (lp_3566): Sugar phosphate isomerase/epimerase
Operon scrA
  Sites: ATAAAACCGCTTACAC at -212 (score 4.3); ATGTCAGCGTTTCAAA at -157 (score 4); TGTAAAGCGCTTGCAT at -58 (score 4.1)
  scrA (lp_0185): Sucrose-specific PTS system, IIABC component (EC 2.7.1.69)
Operon ydgI
  Site: ATGATAGCGATTTCAA at -99 (score 4.8)
  ydgI (lp_2968): Putative NAD(P)H nitroreductase
Operon yxjF-adc-ydgI
  Site: ATGAAAGCGTAGTCAA at -96 (score 4.4)
  yxjF (lp_0060): Predicted short-chain alcohol dehydrogenase
  adc (lp_0061): Probable acetoacetate decarboxylase
  ydgI (lp_0062): Putative NAD(P)H nitroreductase
Operon pdhA-pdhB-pdhC-pdhD
  Sites: TTGGAAGGGCTTGCAA at -118 (score 4.1); ATGAAAACGATTACGA at -67 (score 4.5)
  pdhA (lp_2154): Dihydrolipoamide dehydrogenase complex (EC 1.8.1.4), E1 component alpha-subunit
  pdhB (lp_2153): Dihydrolipoamide dehydrogenase complex (EC 1.8.1.4), E1 component beta-subunit
  pdhC (lp_2152): Dihydrolipoamide dehydrogenase complex (EC 1.8.1.4), E2 component
  pdhD (lp_2151): Dihydrolipoamide dehydrogenase complex (EC 1.8.1.4), E3 component
Operon lacL-lacM
  Site: TTGTAAGCGTTTTTAT at -43 (score 5)
  lacL (lp_3483): Beta-galactosidase large subunit (EC 3.2.1.23)
  lacM (lp_3484): Beta-galactosidase small subunit (EC 3.2.1.23)
Operon sorD-srlM-srlR-srlA-srlE-srlB
  Site: ATGTATGCGCTTTCGT at -61 (score 4.4)
  sorD (lp_3657): Sorbitol-6-phosphate 2-dehydrogenase (EC 1.1.1.140)
  srlM (lp_3656): Sorbitol operon transcription regulator
  srlR (lp_3655): Glucitol operon activator protein
  srlA (lp_3654): Glucitol/sorbitol-specific PTS system, IIC component (EC 2.7.1.69)
  srlE (lp_3653): Glucitol/sorbitol-specific PTS system, IIBC components (EC 2.7.1.69)
  srlB (lp_3652): Glucitol/sorbitol-specific PTS system, IIA component (EC 2.7.1.69)
Operon sorD-srlM-srlR-srlA-srlE-srlB
  Sites: ATAACAGCGCTTTTTA at -130 (score 3.9); TAGATAGCGTTTACAG at -62 (score 4.3)
  sorD (lp_3623): Sorbitol-6-phosphate 2-dehydrogenase (EC 1.1.1.140)
  srlM (lp_3622): Sorbitol operon transcription regulator
  srlR (lp_3621): Glucitol operon activator protein
  srlA (lp_3620): Glucitol/sorbitol-specific PTS system, IIC component (EC 2.7.1.69)
  srlE (lp_3619): Glucitol/sorbitol-specific PTS system, IIBC components (EC 2.7.1.69)
  srlB (lp_3618): Glucitol/sorbitol-specific PTS system, IIA component (EC 2.7.1.69)
Operon lacZ-lacS
  Sites: AATAATACGCTTTCAT at -177 (score 4.2); ATGAAAGCGCTTATCA at -66 (score 4.6)
  lacZ (lp_3469): Beta-galactosidase (EC 3.2.1.23)
  lacS (lp_3468): Lactose and galactose permease, GPH translocator family
Operon pgm
  Site: TTGTAAGCACTAACAA at -40 (score 4.4)
  pgm (lp_0764): Phosphoglucomutase (EC 5.4.2.2)
Operon malR3
  Sites: ACGTAAACGTTTACAA at -113 (score 4.4); AAGTAAACGTTTACAC at -81 (score 4.4)
  malR3 (lp_3531): Predicted maltose/maltodextrin utilization transcriptional regulator MalR3, LacI family
Operon spxB
  Sites: ATGTAAGCGTCATCAT at -390 (score 4.3); ATAAAAGCGTTTACAT at -86 (score 4.9)
  spxB (lp_0849): Pyruvate oxidase (EC 1.2.3.3)
Operon dhaK-dhaL-dhaM-glpF2
  Site: TTGAAATCGGATTCAT at -58 (score 4.6)
  dhaK (lp_0168): Phosphoenolpyruvate-dihydroxyacetone phosphotransferase (EC 2.7.1.121), dihydroxyacetone binding subunit DhaK
  dhaL (lp_0169): Phosphoenolpyruvate-dihydroxyacetone phosphotransferase (EC 2.7.1.121), ADP-binding subunit DhaL
  dhaM (lp_0170): Phosphoenolpyruvate-dihydroxyacetone phosphotransferase (EC 2.7.1.121), subunit DhaM; DHA-specific IIA component
  glpF2 (lp_0171): Glycerol uptake facilitator protein
Operon msmX-msmY-msmZ
  Sites: TAATAAACGTTTTAAT at -187 (score 4.3); GAGAAAGCGGTTACTA at -49 (score 4.4)
  msmX (lp_3644): Multiple sugar ABC transporter, permease protein 2
  msmY (lp_3643): Multiple sugar ABC transporter, permease protein 1
  msmZ (lp_3642): Multiple sugar ABC transporter, substrate-binding protein
Operon araE-araB-araD-araA
  Site: TTGAAAGGGCTTTCTA at -63 (score 4.6)
  araE (lp_3557): Arabinose-proton symporter
  araB (lp_3556): Ribulokinase (EC 2.7.1.16)
  araD (lp_3555): L-ribulose-5-phosphate 4-epimerase (EC 5.1.3.4)
  araA (lp_3554): L-arabinose isomerase (EC 5.3.1.4)
Operon nplT
  Site: TTGTAAGCGGTACCTT at -73 (score 4.2)
  nplT (lp_0193): Neopullulanase (EC 3.2.1.135)
Operon bglB-LBA0884
  Site: AGGAAAGCGTTTTCCA at -43 (score 4.5)
  bglB (lp_3011): Beta-glucosidase (EC 3.2.1.21); 6-phospho-beta-glucosidase (EC 3.2.1.86)
  LBA0884 (lp_3010): PTS system, IIC component
Operon hcaD
  Site: TTGTAACCGTTTTAGT at -200 (score 4.3)
  hcaD (lp_2544): NADH peroxidase (EC 1.11.1.1)

Biological process: Carbon catabolism
Effector: HPr, phosphocarrier protein; Fructose-1,6-bisphosphate
Regulator family: LacI
Regulator locus tag: lp_2256
Regulog: CcpA - Lactobacillaceae
